# AT4G29360
Organism: Arabidopsis thaliana

Receptors in cell-cell communication lists:
- AT1G32090: listed by PlantPhoneDB; from interactome2.0
- PHOT1 (Phototropin-1): listed by PlantPhoneDB; from interactome2.0